Curated chemical-gene interactions, Comparative Toxicogenomics Database
Organism: Mus musculus

The compound results in increased expression of mRNA:
- Bdnf, Fos, Vegfd (PMID 24859201)

The compound results in increased expression of protein:
- Ccl2 (PMID 23043544)

Interactions in context:
- the compound inhibits the reaction [Paraquat results in increased expression of ACTA2 mRNA] (PMID 24893116)
- the compound inhibits the reaction [Paraquat results in increased expression of ACTA2 protein] (PMID 24893116)
- 3-amino-4-(3-hexylphenylamino)-4-oxobutylphosphonic acid inhibits the reaction [the compound results in increased expression of CCL2 protein] (PMID 23043544)
- CCL2 results in increased susceptibility to the compound (PMID 23043544)
- [lipopolysaccharide, Escherichia coli O111 B4 co-treated with Okadaic Acid co-treated with the compound] results in increased expression of and results in increased secretion of CCL2 protein (PMID 33069748)
- the compound inhibits the reaction [Paraquat results in increased expression of COL1A1 mRNA] (PMID 24893116)
- the compound inhibits the reaction [Paraquat results in increased expression of COL3A1 mRNA] (PMID 24893116)
- [lipopolysaccharide, Escherichia coli O111 B4 co-treated with Okadaic Acid co-treated with the compound] results in increased expression of FAS mRNA (PMID 33069748)
- the compound inhibits the reaction [Paraquat results in increased expression of IL1B protein] (PMID 24893116)
- [lipopolysaccharide, Escherichia coli O111 B4 co-treated with Okadaic Acid co-treated with the compound] results in decreased expression of and results in decreased secretion of IL4 protein (PMID 33069748)
- the compound inhibits the reaction [Paraquat results in increased expression of IL6 protein] (PMID 24893116)
- [lipopolysaccharide, Escherichia coli O111 B4 co-treated with Okadaic Acid co-treated with the compound] results in increased expression of and results in increased secretion of IL6 protein (PMID 33069748)
- [lipopolysaccharide, Escherichia coli O111 B4 co-treated with Okadaic Acid co-treated with the compound] results in increased expression of MAP3K5 mRNA (PMID 33069748)
- [lipopolysaccharide, Escherichia coli O111 B4 co-treated with Okadaic Acid co-treated with the compound co-treated with Memantine] results in increased expression of PPP2CA mRNA (PMID 33069748)
- [lipopolysaccharide, Escherichia coli O111 B4 co-treated with Okadaic Acid co-treated with the compound co-treated with Memantine] results in increased expression of PPP2CA protein (PMID 33069748)
- [lipopolysaccharide, Escherichia coli O111 B4 co-treated with Okadaic Acid co-treated with the compound] results in decreased expression of PPP2CA protein (PMID 33069748)
- [lipopolysaccharide, Escherichia coli O111 B4 co-treated with Okadaic Acid co-treated with the compound] results in increased expression of PPP2CA mRNA (PMID 33069748)
- [3-amino-4-(3-hexylphenylamino)-4-oxobutylphosphonic acid results in decreased activity of S1PR1 protein] which results in decreased susceptibility to the compound (PMID 23043544)
- SPHK2 results in increased susceptibility to the compound (PMID 23043544)
- [lipopolysaccharide, Escherichia coli O111 B4 co-treated with Okadaic Acid co-treated with the compound] results in increased expression of STAT1 protein modified form (PMID 33069748)
- the compound inhibits the reaction [Paraquat results in increased expression of TGFB1 mRNA] (PMID 24893116)
- the compound inhibits the reaction [Paraquat results in increased expression of TNF protein] (PMID 24893116)
- [lipopolysaccharide, Escherichia coli O111 B4 co-treated with Okadaic Acid co-treated with the compound] results in increased expression of and results in increased secretion of TNF protein (PMID 33069748)
- the compound inhibits the reaction [Paraquat results in increased expression of VEGFA mRNA] (PMID 24893116)

Effects on cell and tissue processes:
- the compound results in decreased cell population proliferation, in Cell Line, Tumor (PMID 25756279)
- the compound results in decreased histone deacetylase activity, in Brain, Hippocampus (PMID 24859201)
- the compound metabolite results in increased histone H3-K18 acetylation, in Embryo, Mammalian, Fibroblasts, Cell Nucleus (PMID 26719367)
- the compound metabolite results in increased histone H3-K23 acetylation, in Embryo, Mammalian, Fibroblasts, Cell Nucleus (PMID 26719367)
- the compound results in increased histone H3-K9 acetylation, in Brain, Hippocampus (PMID 24859201)
- [lipopolysaccharide, Escherichia coli O111 B4 co-treated with Okadaic Acid co-treated with the compound] results in increased microglia development, in Microglia, Cell Line, Transformed (PMID 33069748)
- [[lipopolysaccharide, Escherichia coli O111 B4 co-treated with Okadaic Acid co-treated with the compound] results in increased microglia development] which results in increased positive regulation of inflammatory response, in Microglia, Cell Line, Transformed (PMID 33069748)
- [[[lipopolysaccharide, Escherichia coli O111 B4 co-treated with Okadaic Acid co-treated with the compound] results in increased microglia development] which results in increased positive regulation of inflammatory response] which results in decreased expression of MRC1 protein, in Microglia, Cell Line, Transformed (PMID 33069748)
- [[[lipopolysaccharide, Escherichia coli O111 B4 co-treated with Okadaic Acid co-treated with the compound] results in increased microglia development] which results in increased positive regulation of inflammatory response] which results in increased expression of CD86 protein, in Microglia, Cell Line, Transformed (PMID 33069748)
- the compound results in increased negative regulation of cell population proliferation, in Microglia, Cell Line, Transformed (PMID 33069748)
- [lipopolysaccharide, Escherichia coli O111 B4 co-treated with Okadaic Acid co-treated with the compound co-treated with Memantine] results in increased negative regulation of cell population proliferation, in Microglia, Cell Line, Transformed (PMID 33069748)
- [lipopolysaccharide, Escherichia coli O111 B4 co-treated with Okadaic Acid co-treated with the compound] results in increased negative regulation of cell population proliferation, in Microglia, Cell Line, Transformed (PMID 33069748)
- the compound metabolite results in increased negative regulation of histone deacetylase activity, in Embryo, Mammalian, Fibroblasts, Cell Nucleus (PMID 26719367)
- [lipopolysaccharide, Escherichia coli O111 B4 co-treated with Okadaic Acid co-treated with the compound] results in increased negative regulation of protein serine/threonine phosphatase activity, in Microglia, Cell Line, Transformed (PMID 33069748)
- [lipopolysaccharide, Escherichia coli O111 B4 co-treated with Okadaic Acid co-treated with the compound] results in decreased nucleus organization, in Microglia, Cell Line, Transformed (PMID 33069748)
- Memantine inhibits the reaction [[lipopolysaccharide, Escherichia coli O111 B4 co-treated with Okadaic Acid co-treated with the compound] results in decreased nucleus organization], in Microglia, Cell Line, Transformed (PMID 33069748)
- the compound results in increased positive regulation of apoptotic process, in Cell Line, Tumor (PMID 25756279)
- [lipopolysaccharide, Escherichia coli O111 B4 co-treated with Okadaic Acid co-treated with the compound] results in increased positive regulation of apoptotic process, in Microglia, Cell Line, Transformed (PMID 33069748)
- the compound results in increased positive regulation of protein serine/threonine phosphatase activity, in Microglia, Cell Line, Transformed (PMID 33069748)
- [lipopolysaccharide, Escherichia coli O111 B4 co-treated with Okadaic Acid co-treated with the compound co-treated with Memantine] results in increased positive regulation of protein serine/threonine phosphatase activity, in Microglia, Cell Line, Transformed (PMID 33069748)
- [R 59949 results in decreased positive regulation of transcription from RNA polymerase II promoter in response to hypoxia] which results in decreased susceptibility to the compound, in Brain (PMID 23043544)
- [N,N-dimethylsphingosine results in decreased sphingosine-1-phosphate receptor signaling pathway] which results in decreased susceptibility to the compound, in Brain (PMID 23043544)

Compound: Fingolimod Hydrochloride (MeSH D000068876)
